Organism: Lactobacillus salivarius subsp. salivarius UCC118
Source: RegPrecise 3
Regulator type: RNA regulatory element
Size: 2 genes in 1 operons
Method: comparative genomics reconstruction; positions are relative to the first gene's start codon

Regulated operons:
Operon pheS-pheT
  Element: TAAAGATGTAGATGG... at -280 (score 107)
  pheS (LSL_0813): Phenylalanyl-tRNA synthetase alpha chain (EC 6.1.1.20)
  pheT (LSL_0814): Phenylalanyl-tRNA synthetase beta chain (EC 6.1.1.20)

Regulon: T-box(Phe) regulon
Biological process: Amino acid metabolism
Effector: Phe-tRNA
Regulator family: RF00230
Regulog: T-box(Phe) - Lactobacillaceae
